N-end rule pathway I (prokaryotic) (MetaCyc pathway; reactions matched in BKMS-react)

1. L-leucyl-[tRNALeu] + N-terminal L-lysyl-[protein] = [protein] N-terminal L-leucyl-L-lysine + tRNALeu + H+
   enzyme: lysine/arginine leucyltransferase (EC 2.3.2.6) [Escherichia coli K-12 aat]
   note: natural substrates, nucleotide, protein
   ids: MetaCyc LEUCYLTRANSFERASE-RXN
2. L-leucyl-[tRNALeu] + N-terminal arginyl-[protein] = [protein] N-terminal L-leucyl-L-arginine + tRNALeu + H+
   enzyme: lysine/arginine leucyltransferase (EC 2.3.2.6) [Escherichia coli K-12 aat]
   note: natural substrates, nucleotide, protein
   ids: MetaCyc RXN-17846
Gene names in square brackets are Swiss-Prot proteins with that EC number.